SynGO synapse annotation of Abhd17a
Organism: Rattus norvegicus
Type: Gene Ontology causal activity model
Rationale: Figure 3: "Subcellular distribution of ABHD17" - "We further examined the localization of ABHD17B mutants (Fig. 2D) together with endogenous PSD-95 in neurons (Fig. 3D). Although overexpression of wild-type ABHD17B robustly reduced the PSD-95 cluster intensity and spine density (analyzed in detail in Fig. 6), ABHD17B was overlapped with or apposed to endogenous PSD-95 in the surviving dendritic spine. Enzymatically inactive ABHD17B-D235A, which did not affect PSD-95 clusters, was distributed to the plasma membrane and some vesicular-like structure in dendritic shafts and spines. ABHD17B-D235A clearly showed the colocalization with or apposition to PSD-95 and TfR in the dendritic spines. Palmitoylation-deficient ABHD17B-5CS showed diffuse cytoplasmic localization in the dendritic shaft and spines, and myristoylated N-myr-ABHD17B was distributed to the plasma membrane of dendritic shafts/spines more diffusely without making clear clusters than ABHD17B WT and D235A. Interestingly, ABHD17B-5CS and N-myr-ABHD17B, which were partially overlapped with endogenous PSD-95 in the dendritic spine, did not affect the PSD-95 clusters, possibly correlated with their loss of enzymatic activity (Fig. 2F)." - "All the ABHD17 members were distributed to the microsomal P3 (containing ER, Golgi apparatus, and parts of endosomes) and synaptosome fractions, and some populations localized in the PSD fraction (Fig. 3H).". Experimental description: "Differential subcellular distribution of FLAG-tagged ABHD proteins and Lypla2. Note that some populations of ABHD17A localized at the postsynaptic membranes labeled by pan-Shank antibody (red) in 14 DIV rat hippocampal neurons." - "The cDNAs of rat ...ABHD17A (NM_001006983), ... ABHD17B (NM_146096), ABHD17C (NM_133722), ..."
Gene products: Abhd17a

Annotated activities:
1. activity of Abhd17a [cell fractionation, cell-based assay, confocal microscopy, immunodetection assay, over expression analysis, qualitative western immunoblotting: PMID 27307232]
   occurs in: postsynaptic density membrane (part of glutamatergic synapse (part of hippocampal formation)) [PMID 27307232]